The ATP-binding Cassette (ABC) Superfamily (TC 3.A.1) (part 16 of 20)
============================================================

Transporter Classification Database family. Class 3: Primary Active Transporters; subclass 3.A: P-P-bond-hydrolysis-driven transporters. Superfamily: AAA-ATPase Superfamily. 1075 transport systems.

3.A.1.154.2  Uncharacterized protein of 316 aas and 6 TMSs.
Example: UP of Hoyosella subflava (Amycolicicoccus subflavus) [Bacteria, Actinobacteria]
Protein: F6ES94 - Uncharacterized protein - Hoyosella subflava (strain DSM 45089 / JCM 17490 / NBRC 109087 / DQS3-9A1) - 7 TMS

3.A.1.154.3  Uncharacterized protein of 353 aas and 5 or 6 TMSs.
Example: UP of Gordonia alkanivorans [Bacteria, Actinobacteria]
Protein: F9VRS8 - Uncharacterized protein - Gordonia alkanivorans NBRC 16433 - 5 TMS

3.A.1.154.4  Uncharacterized protein of 12 TMSs in a 1 + 5 + 1 +5 arrangement. TMSs 5 and 6 as well as 11 and 12 are separated by about 30 - 50 residues.
Example: UP of Mycobacterium abscessus [Bacteria, Actinobacteria]
Protein: SIM59375.1 - integral membrane protein - Mycobacteroides abscessus subsp. abscessus - 12 TMS

3.A.1.155.1  The phage infection protein of 901 aas, PIP (Geller et al. 1993). The PIP family (3.A.1.155) includes large proteins with 1 N-terminal hydrophobic TMS, a hydrophilic domain of variable length, and 5 C-terminal putative TMSs. The functionally characterized protein from Lactococcus lactis is of 901 aas (Geller et al., 1993). Homologues obtained with one PSI-BLAST iteration include members of the MmpL family of the RND superfamily (e.g., a Bacillus protein, gi#89208076; 1038 aas). With poorer scores, a protein annotated as an ABC-2-like sequence (gi#89200681; 392 aas with 1 TMS followed by a 150 residue hydrophilic domain followed by a C-terminal 5 putative TMSs) was retrieved. Another protein annotated as ABC-2 was smaller with 6 putative TMSs in a 2 + 3 + 1 arrangement (gi#57234453; 241 aas). The hydrophilic domain in these proteins may show sequence similarity with the large periplasmic hydrophilic domains of RND porters (2.A.6.1 - 9).
Example: PIP of Lactococcus lactis (P49022) [Bacteria, Firmicutes]
Protein: pip (P49022) - Phage infection protein - Lactococcus lactis subsp. lactis (Streptococcus lactis) - 6 TMS - Cell membrane / Multi-pass membrane protein
PMIDs: 8366036
Pfam: PF01061

3.A.1.155.2  The putative ABC-2-like protein of 678 aas (topology-like PIP)
Example: ABC-2-like protein of Arthrobacter sp. (gi#116669229) [Bacteria, Actinobacteria]
Protein: A0JSP2 - ABC-2 type transporter - Arthrobacter sp. FB24 - 6 TMS - Cell inner membrane / Multi-pass membrane protein
Pfam: PF01061

3.A.1.155.3  Bacteria
Example: YhgE of Bacillus subtilis [Firmicutes]
Protein: yhgE (P32399) - Uncharacterized protein YhgE - Bacillus subtilis (strain 168) - 7 TMS - Cell membrane / Multi-pass membrane protein
PMIDs: 9579061, 9384377, 1459957

3.A.1.155.4  X(3)LX(2)G heptad repeat protein of 779 aas
Example: Heptad repeat protein of Lachnospiraceae bacterium 2_1_46FAA [Bacteria, Firmicutes]
Protein: F3B8W1 - X-X-X-Leu-X-X-Gly heptad repeats protein - Lachnospiraceae bacterium 2_1_46FAA - 2 TMS

3.A.1.155.5  Uncharacterized YhgE/Pip domain-containing protein of 432 aas and 6 TMSs.
Example: UP of Streptomyces himastatinicus [Bacteria, Actinobacteria]
Protein: D9WH14 - YhgE/Pip domain-containing protein - Streptomyces himastatinicus ATCC 53653 - 6 TMS

3.A.1.155.6  Uncharacterized protein of 499 aas and 7 putative TMSs in a 1 + 5 + 1 TMS arrangement. This protein may interrelate 9.B.74 and 2.A.6.10 (subfamily) which may NOT belong to the RND superfamily.
Example: UP of Dietzia alimentaria [Bacteria, Actinobacteria]
Protein: WP_069388421.1 - DUF3533 domain-containing protein - Dietzia alimentaria - 7 TMS

3.A.1.155.7  YhfE/Pip domain protein of 740 aas and 6 or 7 TMSs in a 1 + 5 or 6 arrangement.
Example: YhfE protein of Gulosibacter molinativorax [Bacteria, Actinobacteria]
Protein: WP_084147300.1 - YhgE/Pip domain-containing protein - Gulosibacter molinativorax - 7 TMS

3.A.1.155.8  The ABC-2-like protein of 392 aas
Example: ABC-2-like protein of Bacillus cereus (A7GKA4) [Bacteria, Firmicutes]
Protein: A7GKA4 - ABC-2 type transporter - Bacillus cereus subsp. cytotoxis (strain NVH 391-98) - 7 TMS - Cell membrane / Multi-pass membrane protein
PMIDs: 17434157

3.A.1.155.9  Uncharacterized protein of 397 aas and 6 TMSs in a 1 + 5 TMS arrangement
Example: UP of Bacillus cereus [Bacteria, Firmicutes]
Protein: WP_033699903.1 - MULTISPECIES: membrane protein - Bacillus cereus group - 6 TMS

3.A.1.156.1  ABC transporter permease
Example: ABC permease of Rubeoparvulum massiliense (M) 232 aas and 6 TMSs (WP_048600991.1) (C) 244 aas (WP_048600992.1) [Bacteria, Firmicutes]
Proteins: WP_048600991.1 - ABC transporter permease - Rubeoparvulum massiliense - 6 TMS; WP_048600992.1 - ATP-binding cassette domain-containing protein - Rubeoparvulum massiliense

3.A.1.156.2  ABC transporter with a membrane protein of 219 aas and 6 TMSs and an ATP-binding protein, YxlF, of 316 aas.
Example: ABC-2 transporter of Lokiarchaeum sp. (M), 219 aas and 6 TMSs (C), 316 aa [Archaea, Candidatus Lokiarchaeota]
Proteins: KKK45283 - KKK45283.1 ABC-2 family transporter protein - Lokiarchaeum sp. GC14_75 - 6 TMS; KKK45282 - KKK45282.1 putative ABC transporter ATP-binding protein YxlF - Lokiarchaeum sp. GC14_75 - 2 TMS

3.A.1.156.3  ABC2 transporter of unknown substrate specificity with two membrane constituents and one ATPase.
Example: Tricomponent ABC exporter of Bacillus licheniformis M1, 170 aas and 5 TMSs, ARC67021 M2, 212 aas and 5 TMSs, ARC67023 C, ATPase, YxlF, 307 aas, ARC67024 [Bacteria, Firmicutes]
Proteins: ARC67021 - ARC67021.1 ABC-2 transporter protein - Bacillus licheniformis - 5 TMS; ARC67023 - ARC67023.1 ABC-2 transporter protein - Bacillus licheniformis - 5 TMS; ARC67024 - ARC67024.1 putative ABC transporter ATP-binding protein YxlF - Bacillus licheniformis

3.A.1.156.4  Two component ABC transporter with one M subunit and one C subunit.
Example: ABC transporter of Clostridioides difficile [Bacteria, Firmicutes]
Proteins: EQI87073 - EQI87073.1 ABC-2 transporter family protein - Clostridioides difficile Y401 - 5 TMS; EQI87072 - EQI87072.1 ABC transporter family protein - Clostridioides difficile Y401

3.A.1.157.1  Putative ABC3 porter with a 10 TMS membrane protein and an ATPase. This system is encoded by genes that are adjacent to those encoding 3.A.1.207.7 and 3.A.1.207.9. It is not known if these three systems are distinct or function somehow together.
Example: ABC3 porter of Candidatus Heimdallarchaeota archaeon LC_3 (marine sediment metagenome) [Archaea, Candidatus Heimdallarchaeota]
Proteins: OLS27678 - OLS27678.1 hypothetical protein HeimC3_02550 - Candidatus Heimdallarchaeota archaeon LC_3 - 9 TMS; OLS27679 - OLS27679.1 Bicarbonate transport ATP-binding protein CmpD - Candidatus Heimdallarchaeota archaeon LC_3 - 1 TMS; OLS27678 - OLS27678.1 hypothetical protein HeimC3_02550 - Candidatus Heimdallarchaeota archaeon LC_3 - 9 TMS; OLS27679 - OLS27679.1 Bicarbonate transport ATP-binding protein CmpD - Candidatus Heimdallarchaeota archaeon LC_3 - 1 TMS

3.A.1.157.2  Putative ABC3-type porter of 956 aas with 10 TMSs in a 1 + 3 + 2 + 1 + 3 TMS arrangement. Two ABC-type ATPases are encoded by genes adjacent to the membrane protein, and on the other side is encoded a membrane protein of 509 aas with two TMSs, one N-termnal, and one C-terminal. This last protein is included here because if could be an auxilliary protein of the ABC exporter.
Example: ABC3-type exporter of Candidatus Heimdallarchaeota archaeon LC_3 (marine sediment metagenome) [Archaea, Candidatus Heimdallarchaeota]
Proteins: OLS22729 - OLS22729.1 hypothetical protein HeimC3_30030 - Candidatus Heimdallarchaeota archaeon LC_3 - 10 TMS; OLS22730 - OLS22730.1 putative ABC transporter ATP-binding protein - Candidatus Heimdallarchaeota archaeon LC_3; OLS22731 - OLS22731.1 putative ABC transporter ATP-binding protein YxlF - Candidatus Heimdallarchaeota archaeon LC_3 - 2 TMS; OLS22727 - OLS22727.1 hypothetical protein HeimC3_30010 - Candidatus Heimdallarchaeota archaeon LC_3 - 2 TMS

3.A.1.157.3  Putative ABC3 transporter of two constituents
Example: ABC3 porter of Candidatus Heimdallarchaeota archaeon [Archaea, Candidatus Heimdallarchaeota]
Proteins: OLS27681 - OLS27681.1 hypothetical protein HeimC3_02580 - Candidatus Heimdallarchaeota archaeon LC_3 - 10 TMS; OLS27680 - OLS27680.1 putative ABC transporter ATP-binding protein - Candidatus Heimdallarchaeota archaeon LC_3

3.A.1.158.1  Uncharacterized ABC-type exporter possibly with 4 protein components, all of which are encoded by genes that map adjacent to each other, YybMLKJ. The proteins of this system are distantly related to members of ABC families 3.A.1.124, 132, 146 and 157.
Example: YybJKLM of Bacillus subtilis YybJ, C, 218 and 0 TMSs YybK, M, 251 aas and 6 TMSs YybL, M, 236 aas and 6 TMSs YybM, M, 251 aas and 6 TMSs [Bacteria, Firmicutes]
Proteins: yybM (P37491) - Uncharacterized protein YybM - Bacillus subtilis (strain 168) - 6 TMS; yybL (P37492) - Uncharacterized protein YybL - Bacillus subtilis (strain 168) - 6 TMS; yybK (P37493) - Uncharacterized protein YybK - Bacillus subtilis (strain 168) - 6 TMS; yybJ (P37494) - Uncharacterized ABC transporter ATP-binding protein YybJ - Bacillus subtilis (strain 168)

3.A.1.158.2  Putative ABC-type multidrug transport system with 3 protein components.
Example: BAC porter with three components ABC-A, M, 264 aas and 6 TMSs ABC-B, M, 287 aas and 6 TMSs ABC-C, C, 220 aas and 0 TMSs [Bacteria, Firmicutes]
Proteins: CBL17111 - CBL17111.1 hypothetical protein RUM_09400 - Ruminococcus champanellensis 18P13 = JCM 17042 - 6 TMS; CBL17112 - CBL17112.1 hypothetical protein RUM_09410 - Ruminococcus champanellensis 18P13 = JCM 17042 - 6 TMS; CBL17113 - CBL17113.1 ABC-type multidrug transport system, ATPase component - Ruminococcus champanellensis 18P13 = JCM 17042 - 1 TMS

3.A.1.158.3  ABC exporter of three protein components
Example: ABC exporter of Clostridium beijerinckii (Clostridium acetobutylicum) ABC-A, M, 6 TMSs, A6LQ39 ABC-B, M, 6 TMSs, A6LQ40 ABC-C, C, 0 TMSs, A6LQ41 [Bacteria, Firmicutes]
Proteins: A6LQ39 - Uncharacterized protein - Clostridium beijerinckii (strain ATCC 51743 / NCIMB 8052) - 6 TMS; A6LQ40 - Uncharacterized protein - Clostridium beijerinckii (strain ATCC 51743 / NCIMB 8052) - 6 TMS; A6LQ41 - ABC transporter related - Clostridium beijerinckii (strain ATCC 51743 / NCIMB 8052)

3.A.1.158.4  Putative 4 component ABC system with 3 membrane proteins, all with 6 TMSs, and one ATPase, all encoded by genes that are adjacent to each other.
Example: Putative 4 component ABC exporter of Lachnospiraceae bacterium (gut metagenome) HCO29007, M, 6 TMSs HCO29006, M, 6 TMSs HCO29005, M, 6 TMSs HCO29004, C, ATPase, 0 TMSs [Bacteria, Firmicutes]
Proteins: HCO29007 - HCO29007.1 TPA: hypothetical protein DIT54_06255 - Lachnospiraceae bacterium - 6 TMS; HCO29006 - HCO29006.1 TPA: hypothetical protein DIT54_06250 - Lachnospiraceae bacterium - 6 TMS; HCO29005 - HCO29005.1 TPA: hypothetical protein DIT54_06245 - Lachnospiraceae bacterium - 6 TMS; HCO29004 - HCO29004.1 TPA: multidrug ABC transporter ATP-binding protein - Lachnospiraceae bacterium

3.A.1.158.6  ABC-2 type transport system with three 6 TMS membrane proteins (M) and one ATP-binding protein (C).
Example: 3.A.1.201: The Multidrug Resistance Exporter (MDR) Family (ABCB) [Bacteria, Firmicutes, ABC2 system of Murimonas intestini PWJ78148, M PWJ78149, M PWJ78150, M PWJ78151, C]
Proteins: PWJ78148 - PWJ78148.1 UNVERIFIED_CONTAM: hypothetical protein C7383_102284 - Murimonas intestini - 6 TMS; PWJ78149 - PWJ78149.1 UNVERIFIED_CONTAM: hypothetical protein C7383_102285 - Murimonas intestini - 6 TMS; PWJ78150 - PWJ78150.1 UNVERIFIED_CONTAM: hypothetical protein C7383_102286 - Murimonas intestini - 7 TMS; PWJ78151 - PWJ78151.1 UNVERIFIED_CONTAM: ABC-2 type transport system ATP-binding protein - Murimonas intestini

3.A.1.159.1  Uncharacterized ABC transport protein of 541 aas and 12 TMSs in a 6 + 6 TMS arrangement, where each 6 TMS unit exhibits a 2 + 2 + 2 TMS arrangement. The gene adjacent to the transporter gene encodes the ATPase.
Example: Bacteria Actinomycetota UP ABC transporter of Isoptericola variabilis
Proteins: F6FPI3 - Putative uncharacterized protein - Isoptericola variabilis (strain 225) - 12 TMS; F6FPI2 - ABC transporter related protein - Isoptericola variabilis (strain 225)

3.A.1.159.2  Putative 12 TMS ABC permease of 534 aas, HalU (Besse et al. 2015). The gene adjacent to the membrane protein gene is the putative ATPase gene.
Example: Archaea Euryarchaeota HalU of Halalkalicoccus jeotgali
Proteins: WP_230890133 - WP_230890133.1 hypothetical protein - Halobacterium sp. KA-4 - 12 TMS; WP_230890134 - WP_230890134.1 ABC transporter ATP-binding protein - Halobacterium sp. KA-4

3.A.1.159.3  Putative two compoonent ABC permease, with a membrane protein of 12 TMSs and an ATPase encoded by the adjacent gene.
Example: Bacteria Actinomycetota ABC permease of Actinoplanes friuliensis
Proteins: U5WC69 - ABC transporter permease - Actinoplanes friuliensis DSM 7358 - 12 TMS; U5WC20 - ABC transporter-like protein - Actinoplanes friuliensis DSM 7358

3.A.1.159.4  Putative two component ABC permease of 510 aas for the membrane protein and 12 TMSs.
Example: Archaea Euryarchaeota ABC permease of Halobacterium salinarum (Halobacterium halobium)
Proteins: Q9HHM1 - Vng6327h - Halobacterium salinarum (strain ATCC 700922 / JCM 11081 / NRC-1) - 11 TMS; Q9HHM2 - ABC-type transport system ATP-binding protein - Halobacterium salinarum (strain ATCC 700922 / JCM 11081 / NRC-1) (Halobacterium halobium) - 1 TMS

3.A.1.159.5  Putative ABC membrane transport protein of 525 aas and 14 TMSs in a 2 + 2 + 2 + 1 or 2 + 2 + 2 TMS arrangement. It is homologous to other proteins annotated as ABC transporters and hypothetical proteins.
Example: Bacteria Actinomycetota PT of Subtercola boreus
Proteins: WP_142206600 - WP_142206600.1 ABC transporter permease - Subtercola boreus - 14 TMS; WP_246092914 - WP_246092914.1 ABC transporter ATP-binding protein - Subtercola boreus

3.A.1.159.6  PAM68 family protein of 524 aas and 14 TMSs in a 2 +2 + 2 + 2 + 2 + 2 + 2 TMS arrangement. As for 3.A.1.159.5, The two central TMSs are suspect.
Example: Bacteria Actinomycetota PAM68 protein of Cryobacterium sp.
Proteins: WP_241980521 - WP_241980521.1 MULTISPECIES: PAM68 family protein - unclassified Cryobacterium - 14 TMS; WP_241985925 - WP_241985925.1 ABC transporter ATP-binding protein - Cryobacterium sp. Hz7

3.A.1.160.1  ABC transporter permease
Example: Bacteria Firmicutes ABC permease of Rubeoparvulum massiliense (M) 232 aas and 6 TMSs (WP_048600991.1) (C) 244 aas (WP_048600992.1)
Substrates: peptide
Proteins: WP_145473235.1 - Rubeoparvulum massiliense; WP_145473233.1 - Rubeoparvulum massiliense

3.A.1.160.2  ABC transporter with a membrane protein of 219 aas and 6 TMSs and an ATP-binding protein, YxlF, of 316 aas.
Example: Archaea Candidatus Lokiarchaeota ABC-2 transporter of Lokiarchaeum sp. (M), 219 aas and 6 TMSs (C), 316 aa

3.A.1.160.3  ABC2 transporter of unknown substrate specificity with two membrane constituents and one ATPase.
Example: Bacteria Firmicutes Tricomponent ABC exporter of Bacillus licheniformis M1, 170 aas and 5 TMSs, ARC67021 M2, 212 aas and 5 TMSs, ARC67023 C, ATPase, YxlF, 307 aas, ARC67024

3.A.1.160.4  Two component ABC transporter with one M subunit and one C subunit.
Example: Bacteria Firmicutes ABC transporter of Clostridioides difficile 3.A.1.201: The Multidrug Resistance Exporter (MDR) Family (ABCB)

3.A.1.200.51  ABCC4 efflux transporter exports C-glycosylated flavones (CGFs), which are the main flavonoids in duckweed (Lemna turionifera), known for their diverse pharmacological activities and nutritional values (Wang et al. 2024). The protein is of 1496 aas with 15 or 16 TMSs in a 5 or 6 + 6 + 6 TMS arrangement. The LtP1L transcription factor directly binds to a novel AC-like cis-element in the promoter of a tonoplast-localized ATP-binding cassette (ABC) transporter LtABCC4 and activated its expression. The preference of LtABCC4 for isoorientin over orientin during vacuolar transport was evidenced by the significant reduction of isoorientin compared to orientin in the Ltabcc4crispr lines (Wang et al. 2024).
Example: Eukaryota Viridiplantae, Streptophyta ABCC4 of Lemna turionifera (duckweed) 3.A.1.201: The Multidrug Resistance Exporter (MDR) Family (ABCB)
Substrates: flavonoid, flavone
Protein: WEG20082.1 - ABCC4 - Lemna turionifera - 17 TMS

Subfamily 3.A.1.201: The Multidrug Resistance Exporter (MDR) Family (ABCB)

3.A.1.201.1  Broad specificity multidrug resistance (MDR) efflux pump (exports organic cations and amphiphilic compounds of unrelated chemical structure) (These include: anti-biotics, viral agents, cancer agents, hypertensives, depressants, histamines, emetics, and the protease inhibitor, lopinavir. Pgp also exports immunosuppressants, detergents, long-chain fatty acids, HIV protease inhibitors, synthetic tetramethylrosamine analogues, calcein M, etc.); peptide efflux pump; phospholipid (e.g., phosphatidyl serine), cholesterol and sterol flippase (also called ABCB1 and p-gp))Animals, fungi, bacteriaMDR1 of Homo sapiens
Substrates: mitoTracker Orange, organic cation, tetramethylchloromethylrosamine, lopinavir, peptide, Epclusa, paclitaxel, long-chain fatty acid, digoxin, histaminergic drug, drug, antidepressant, antineoplastic agent, antiemetic, amphiphile
Protein: ABCB1 (P08183) - ATP-dependent translocase ABCB1 - Homo sapiens (Human) - 12 TMS - Membrane / Multi-pass membrane protein
Structures: 6C0V, 6FN1, 6FN4, 6QEX
OMIM: 120080, 171050, 612244
PMIDs: 2876781, 1967175, 9038218, 14702039, 12853948, 1972623, 2568832, 11258197, 15488952, 2897240, 9473242, 10790226, 10716719, 11240981, 15618700, 15618713, 11829140, 14610718, 16959974
Pfam: PF00664, PF00005

3.A.1.201.2  Bile salt export pump, BSEP or SPGP (associated with progressive familial intrahepatic cholestasis-2 (also called ABCB11) and benign recurrent intrahepatic cholestasis (Kagawa et al., 2008)). Unconjugaged bile salts and glycine conjugates > taurine conjugates.
Example: BSEP of Homo sapiens [Animals]
Substrates: bile acid salt, bile acid glycine conjugate, bile acid taurine conjugate, pravastatin, bile acid, statin
Protein: ABCB11 (O95342) - Bile salt export pump - Homo sapiens (Human) - 12 TMS - Membrane / Multi-pass membrane protein
Structures: 6LR0
OMIM: 601847, 603201, 605479
PMIDs: 9806540, 15815621, 10579978, 11829140, 11815775, 15300568, 15077010, 16039748, 16763017, 16799996, 17264802
Pfam: PF00664, PF00005

3.A.1.201.3  Short chain fatty acid phosphatidylcholine translocase (phospholipid flippase), MDR3 (associated with progressive familial intrahepatic cholestasis-3). (Narrow drug specificity relative to MDR1. Exports digoxin, paclitaxel, vinblastin and bile acids.) (also called ABCB4)AnimalsMDR3 of Homo sapiens
Substrates: bile salt, 1,2-diacyl-sn-glycero-3-phosphocholine(1+), vincaleukoblastine, paclitaxel, short-chain fatty acid, digoxin
Protein: ABCB4 (P21439) - Phosphatidylcholine translocator ABCB4 - Homo sapiens (Human) - 12 TMS - Cell membrane / Multi-pass membrane protein
Structures: 6S7P
OMIM: 147480, 171060, 600803, 602347
PMIDs: 2906314, 12690205, 7893760, 2892668, 2002063, 9419367, 10767346, 11313315, 11313316, 12671900, 12891548, 12746424, 15077010, 16763017, 17264802
Pfam: PF00664, PF00005

3.A.1.201.4  The multidrug resistance/chloroquine resistance protein, Pfmdr1 ProtozoaPfmdr1 of Plasmodium falciparum (P13568)
Substrates: (+)-artemisinin, drug
Protein: MDR1 (P13568) - Multidrug resistance protein 1 - Plasmodium falciparum (isolate FC27 / Papua New Guinea) - 11 TMS - Membrane / Multi-pass membrane protein
PMIDs: 2701941, 1922044, 8426608
Pfam: PF00664, PF00005

3.A.1.201.5  Auxin efflux pump Pgp1 (MDR1) (regulated by Twd1, an FK506-binding protein immunophilin prolyl/peptidyl isomerase; 8.A.11.1.1 (Bouchard et al., 2006))PlantsPgp1 of Arabidopsis thaliana (Q9ZR72)
Substrates: cycloheximide, auxin, herbicide, drug
Protein: ABCB1 (Q9ZR72) - ABC transporter B family member 1 - Arabidopsis thaliana (Mouse-ear cress) - 12 TMS - Cell membrane / Multi-pass membrane protein
PMIDs: 1372894, 10617197, 14593172, 11701880, 9761790, 10760241, 11346655, 14517332, 12640467, 15308754, 15908594, 16212599, 18299247, 19376835
Pfam: PF00664, PF00005

3.A.1.201.6  Auxin efflux pump Pgp19 (MDR11) (regulated by Twd1, an FK506-binding protein immunophilin prolyl/peptidyl isomerase; 8.A.11.1.1 (Bouchard et al., 2006))PlantsPgp19 of Arabidopsis thaliana (Q9LJX2)
Substrates: auxin
Protein: ABCB19 (Q9LJX0) - ABC transporter B family member 19 - Arabidopsis thaliana (Mouse-ear cress) - 12 TMS - Cell membrane / Multi-pass membrane protein
PMIDs: 11701880, 10907853, 11910074, 16243904, 11346655, 14517332, 15908594, 18299247, 19376835
Pfam: PF00664, PF00005

3.A.1.201.7  Auxin efflux pump Pgp4; functions in the basipetal redirection of auxin from the root tip. Strongly expressed in root cap and epidermal cells (Terasaka et al., 2005)PlantsPgp4 of Arabidopsis thaliana (MCMC) O80725
Substrates: auxin
Protein: ABCB4 (O80725) - ABC transporter B family member 4 - Arabidopsis thaliana (Mouse-ear cress) - 12 TMS - Cell membrane / Multi-pass membrane protein
PMIDs: 10617197, 16243904, 11346655, 14506206, 15308754, 16198350, 17651370, 18299247
Pfam: PF00664, PF00005

3.A.1.201.8  The aluminum chelate (aluminum sensitivity (ALS1)) protein; expressed in root vacuoles half-type ABC transporter (not induced by aluminum; Larsen et al., 2007).PlantsALS1 (M-C) of Arabidopsis thaliana (Q0WML0)
Substrates: aluminium(3+)
Protein: ABCB27 (Q0WML0) - ABC transporter B family member 27 - Arabidopsis thaliana (Mouse-ear cress) - 6 TMS - Vacuole membrane / Multi-pass membrane protein
PMIDs: 11346655, 17171374, 10048488, 16618929, 18299247
Pfam: PF00664, PF00005

3.A.1.201.9  Marine skate liver bile salt exporter, BSEP (1348 aas) (transports taurocholine in an ATP-dependent fashion (Cai et al., 2001)) (Most similar to 3.A.1.201.2)AnimalsBSEP of Raja erinacea (MC MC) (Q90Z35)
Substrates: taurocholic acid, bile acid
Protein: Q90Z35 - BSEP - Raja erinacea (Little skate) - 12 TMS - Membrane / Multi-pass membrane protein
PMIDs: 11447010
Pfam: PF00664, PF00005

3.A.1.201.10  Mussel ABCB/p-glycoprotein-like transporter (1311aas). Transports verapamil, pentachlorphenol, vinblastine, trifluoperazine, emetine, quinidine, forskolin, cyclosporin, and PSC833 compounds that block efflux of fluorescent dye substrates from the gills (T. Luckenbach & D. Epel, 2008).EukaryotesABCB-like transporter of Mytilus californianus (ABS83556)
Substrates: cilofungin, drug
Protein: B0Y3B6 - ABC multidrug transporter Mdr1 - Aspergillus fumigatus (strain CEA10 / CBS 144.89 / FGSC A1163) - 12 TMS
PMIDs: 18404212
Pfam: PF00664, PF00005

3.A.1.201.11  Mdr1 azole resistance efflux pump (Lamping et al., 2010)
Example: Mdr1 (MCMC) of Cryptococcus (Filobasidiella) neoformans (O43140) [Fungi]
Substrates: 1H-pyrrole
Protein: O43140 - Multidrug resistance protein 1 - Cryptococcus neoformans - 12 TMS
PMIDs: 9409767
Pfam: PF00664, PF00005

3.A.1.201.12  California mussel ABCB/MDR multixenobiotic resistance efflux pump (Luckenbach and Epel, 2008).
Example: ABCB/MDR transporter of Mytilus californianus (MCMC) (B2WTH9) [Animals]
Substrates: xenobiotic
Protein: B2WTH9 - ABCB/p-glycoprotein-like protein - Mytilus californianus (California mussel) - 13 TMS
PMIDs: 18401003
Pfam: PF00664, PF00005

3.A.1.201.13  Plasma membrane AbcB5. Mediates resistance of tumor cells to doxorubicin and other drugs. Catalyzes efflux of rhodamine.
Example: AbcB5 of Homo sapiens (Q2M3G0) [Animals]
Substrates: rhodamine 6G, doxorubicin, drug
Protein: ABCB5 (Q2M3G0) - ATP-binding cassette sub-family B member 5 - Homo sapiens (Human) - 6 TMS - Cell membrane / Multi-pass membrane protein
PMIDs: 12960149, 15760339, 12690205, 15489334, 15205344, 15899824, 16959974, 18772397
Pfam: PF00664, PF00005

3.A.1.201.14  P-glycoprotein-1 MDR exporter. Transports multiple drugs, cancer chemotherapy agents, cancer unrelated compounds and many xenobiotics. The crystal structure at 3.4 A resolution is available (Jin et al. 2012). It has 4,000x higher affinity for actinomycin D in the membrane bilayers than in detergent. A "ball and socket joint" and salt bridges similar to ABC importers suggested that both types of systems, importers and exporters, use the same mechanism to interconnect ATP hydrolysis with transport and achieve alternating access of the substrate binding site to the two sides of the membrane.
Example: P-glycoprotein-1 of Caenorhabditis elegans [Animals]
Substrates: ivermectin, xenobiotic, drug
Protein: pgp-1 (P34712) - Multidrug resistance protein pgp-1 - Caenorhabditis elegans - 12 TMS - Membrane / Multi-pass membrane protein
Structures: 4F4C

3.A.1.201.15  MDR efflux pump, ABCB1a. Exports canonical MDR susbtrates such as calcein-AM, bodipy-verapamil, bodipy-vinblastine and mitoxantrone (Gokirmak et al. 2012).
Example: ABCB1a of Stronglycentrotus purpuratus [Animals]
Substrates: mitoxantrone, drug
Protein: ABCB1 (Q3T7C8) - Egg permeability glycoprotein - Strongylocentrotus purpuratus (Purple sea urchin) - 12 TMS

3.A.1.201.16  MDR efflux pump, ABCB4a. Exports canonical MDR susbtrates such as calcein-AM, bodipy-verapamil, bodipy-vinblastine and mitoxantrone (Gokirmak et al. 2012).
Example: ABCB4a of Stronglycentrotus purpuratus [Animals]
Substrates: mitoxantrone
Protein: abcb4 (I0DHH7) - ATP-binding cassette transporter subfamily B member 4a - Strongylocentrotus purpuratus (Purple sea urchin) - 12 TMS

3.A.1.201.17  Miltochondrial ABCB10 transporter. Essential for erythropoiesis, and for protection of mitochondria against oxidative stress. The 3-d structures of several conformations are available (3ZDQ; Shintre et al. 2013).
Example: ABCB10 of Homo sapiens 3.A.1.202: The Cystic Fibrosis Transmembrane Conductance Exporter (CFTR) Family (ABCC) [Animals]
Protein: ABCB10 (Q9NRK6) - ATP-binding cassette sub-family B member 10, mitochondrial - Homo sapiens (Human) - 6 TMS - Mitochondrion inner membrane / Multi-pass membrane protein
Structures: 3ZDQ, 4AYT, 4AYW, 4AYX

3.A.1.201.18  Leptomycin B resistance protein 1, Pmd1 of 1362 aas and 13 predicted TMSs (Nishi et al. 1992).
Example: Pmd1 of Schizosaccharomyces pombe [Eukaryota, Fungi]
Substrates: leptomycin B
Protein: pmd1 (P36619) - ABC multidrug transporter pmd1 - Schizosaccharomyces pombe (strain 972 / ATCC 24843) (Fission yeast) - 13 TMS

3.A.1.201.19  Mitochondrial iron/sulfur complex transporter, AbcB13 of 663 aas (Xiong et al. 2010).
Example: AbcB13 (M-C) of Tetrahymena thermophila [Eukaryota, Intramacronucleata]
Substrates: iron(2+), pyrite
Protein: TTHERM_01084320 (Q22BT5) - ABC transporter family protein - Tetrahymena thermophila (strain SB210) - 4 TMS

3.A.1.201.20  12 TMS multidrug resistance transprter of 1318 aas, AbcB15 (Xiong et al. 2010) is the probable exporter of dichlorodiphenyltrichloroethane (DDT). Expression is induced by treatment with DDT, and this transporter appears to be responsible for DDT tolerance by pumping it out of the cell (Ning et al. 2014).
Example: AbcB15 (M-C-M-C) of Tetrahymena thermophila [Eukaryota, Intramacronucleata]
Substrates: DDT, drug
Protein: TTHERM_00240450 (I7LXH0) - ABC transporter family protein - Tetrahymena thermophila (strain SB210) - 9 TMS

3.A.1.201.21  Half sized ABCB1 drug (verapamil; rhodamine 6G) exporter of specificity similar to that of P-glycoprotein (3.A.1.201.1). The 3-d structures of the unbound (2.6 Å) and the allosteric inhibitor-bound (2.4 Å) forms have been determined (Kodan et al. 2014). The outward opening motion is required for ATP hydrolysis. Kodan et al. 2019 have reported a pair of structures of this homodimeric P-glycoprotein: an outward-facing conformational state with bound nucleotide, and an inward-facing apo state, at resolutions of 1.9 Å and 3.0 Å, respectively. Features that can be clearly visualized include ATP binding with octahedral coordination of Mg2+; an inner chamber that significantly changes in volume with the aid of tight connections among TMSs 1, 3, and 6; a glutamate-arginine interaction that stabilizes the outward-facing conformation; and extensive interactions between TMS1 and TMS3, a property that distinguishes multidrug transporters from floppases (Kodan et al. 2019). The crystal structure of the CmABCB1 G132V mutant, which favors the outward-facing state, reveals the mechanism of the pivotal joint between TMS1 and TMS3 (Matsuoka et al. 2021). The crystal structure of this CmABCB1 multi-drug exporter in lipidic mesophase has been revealed by LCP-SFX, suggesting flexibility of the substrate exit region of the protein (Pan et al. 2022). Structure-based alteration of tryptophan residues of CmABCB1 allows assessment of substrate binding using fluorescence spectroscopy (Inoue et al. 2022).
Example: ABCB1 of Cyanidioschyzon merolae [Eukaryota, Bangiophyceae]
Substrates: rhodamine 6G, verapamil
Protein: CYME_CMD148C (M1VAN7) - ATP-binding cassette, sub-family B, member 1 - Cyanidioschyzon merolae strain 10D - 7 TMS
Structures: 3WME, 3WMF, 3WMG, 6A6M, 6A6N

3.A.1.201.22  Mitochondrial ATP-binding cassette 1, ABCB8. Mediates doxorubicin resistance in melanoma cells (Elliott and Al-Hajj 2009). It is regulated by the Sp1 transcription factor and down regulated by mthramycin A which blocks Sp1 binding to the DNA (Sachrajda and Ratajewski 2011). It is also regulated by neuropilin-1, NRP1 (TC# 8.A.47.1.5) (Issitt et al. 2018). The cryo-EM structure of ABCB8 bound to AMPPNP in the inward-facing conformation was solved with a resolution of 4.1 Å. hABCB8 shows an open-inward conformation when ATP is bound, and cholesterol molecules were identified in the transmembrane domain of hABCB8 (Li et al. 2021).
Example: ABCB8 of Homo sapiens [Eukaryota, Metazoa]
Substrates: doxorubicin
Protein: ABCB8 (Q9NUT2) - Mitochondrial potassium channel ATP-binding subunit - Homo sapiens (Human) - 4 TMS - Mitochondrion inner membrane / Multi-pass membrane protein
Structures: 5OCH

3.A.1.201.23  The cyclic AMP efflux pump of 1432 aas, ABCB3 (Miranda et al. 2015).
Example: ABCB3 of Dictyostelium discoideum [Eukaryota, Dictyosteliida]
Substrates: 3',5'-cyclic AMP
Protein: abcB3 (Q8T9W4) - ABC transporter B family member 3 - Dictyostelium discoideum (Social amoeba) - 10 TMS - Membrane / Multi-pass membrane protein

3.A.1.201.24  Multidrug exporter, MDR49 or Pgp of 1302 aas and 12 TMSs. Exports many drugs as well as pollutants such as polycyclic aromatic hydrocarbons (PAHs) which are major sources of air, water and soil pollution. MDR49 is expressed at all developmental stages of the life cycle and in many tissues (Vache et al. 2007). It is essential for early development, probably because Drosophila germ cell migration depends on lipid-modified peptides that are secreted by MDR49 (Ricardo and Lehmann 2009).
Example: MDR49 of Drosophila melanogaster (Fruit fly)
Substrates: polycyclic arene, drug
Protein: Mdr49 (Q00449) - Multidrug resistance protein homolog 49 - Drosophila melanogaster (Fruit fly) - 11 TMS - Membrane / Multi-pass membrane protein

3.A.1.201.25  MDR transporter, Crmdr1 of 1266 aas and 12 TMSs. Crmdr1 is constitutively expressed in the root, stem and leaf with lower expression in leaf. It has two transmembrane domains (TMDs) and two nucleotide binding domains (NBDs) arranging in "TMD1-NBD1-TMD2-NBD2" direction (Jin et al. 2007).
Example: Crmdr1 of Catharanthus roseus (Madagascar periwinkle) (Vinca rosea) [Eukaryota, Viridiplantae]
Substrates: drug
Protein: A5X7X7 - MDR-like ABC transporter - Catharanthus roseus (Madagascar periwinkle) - 12 TMS

3.A.1.201.26  ABC multidrug exporter, MDR1 of 1341 aas, 12 TMSs and two ATPase domains in an MCMC arrangement. Miltefosine (hexadecylphosphocholine), the first orally available drug available to treat leishmaniasis, is pumped out of the parasite by MDR1, a P-glycoprotein-like transporter. Overexpression of LtrMDR1 increases miltefosine efflux, leading to a decrease in drug accumulation in the parasites and resistance (Pérez-Victoria et al. 2006).
Example: MDR1 of Leishmania major [Eukaryota, Kinetoplastida]
Substrates: drug
Protein: MDR1 (Q4Q3A6) - p-glycoprotein - Leishmania major - 11 TMS

3.A.1.201.27  Multidrug resistance exporter of 1331 aas and 12 TMSs, TratrD or MDR2. Almost identical throughout must of its length to F2PRR1 from T equinum of 1235 aas and 12 TMSs (Martins et al. 2016). Displays increased levels of transcription of the TruMDR2 gene when mycelia were exposed to acriflavine, benomyl, ethidium bromide, ketoconazole, chloramphenicol, griseofulvin, fluconazole, imazalil, itraconazole, methotrexate, 4-nitroquinoline N-oxide (4NQO) or tioconazole. Disruption of the TruMDR2 gene rendered the mutant more sensitive to terbinafine, 4NQO and ethidium bromide than the control strain, suggesting that this transporter plays a role in modulating drug susceptibility in T. rubrum (Fachin et al. 2006).
Example: TratrD or MDR2 of Trichophyton rubrum (Athlete's foot fungus) (Epidermophyton rubrum)
Substrates: drug
Protein: Q9HGT5 - Multidrug resistance protein MDR - Trichophyton rubrum (Athlete's foot fungus) - 12 TMS

3.A.1.201.28  MDR1 alkaloid/multiple drug efflux transporter of 1292 aas and 12 TMSs (Shitan et al. 2003).
Example: CjMDR1 of Coptis japonica (Japanese goldthread) [Eukaryota, Viridiplantae]
Substrates: alkaloid
Protein: I0J0H5 - ABC protein - Coptis japonica (Japanese goldthread) - 12 TMS

3.A.1.201.29  ABC transporter B family member 11 isoform X1 or ABCB11 of 1303 aas and 12 TMSs. Functions to export shikonin (Zhu et al. 2017). Shikonin is a naphthoquinone secondary metabolite with medicinal value, found in Lithospermum erythrorhizon.
Example: ABCB11 of Jatropha curcas (Barbados nut) (closely related to Lithospermum erythrorhizon) [Eukaryota, Viridiplantae]
Substrates: Isobutylshikonin
Protein: XP_020538546.1 - ABC transporter B family member 11 isoform X1 - Jatropha curcas - 12 TMS

3.A.1.201.30  ABCB10 transporter of 655 aas and 6 TMSs. Functions in resistance to acaricides (Koh-Tan et al. 2016).
Example: ABCB10 of Rhipicephalus microplus (Cattle tick) (Boophilus microplus) [Eukaryota, Metazoa]
Substrates: biliverdin, acaricide, drug
Protein: G9F9U0 - ABCB10 transporter - Rhipicephalus microplus (Cattle tick) - 6 TMS

3.A.1.201.31  Permeability glycoprotein, P-Glycoprotein 65, P-GP65, MDR65 of 1302 aas and 12 TMSs. a detoxification efflux pump transporting various lipophilic xenobiotics out of the cells. Exports Polycyclic aromatic hydrocarbons (PAHs), ubiquitous environmental contaminants (Vaché et al. 2006). When flies are exposed to benzo[a]pyrene or to ambient air polluted by higher or lower PAH concentrations, P-gp expression was induced (Vaché et al. 2006).
Example: PGP65 of Drosophila melanogaster (Fruit fly) [Eukaryota, Metazoa]
Substrates: polycyclic arene
Protein: Mdr65 (Q00748) - Multidrug resistance protein homolog 65 - Drosophila melanogaster (Fruit fly) - 11 TMS - Membrane / Multi-pass membrane protein

3.A.1.201.32  ABCB4 of 1286 aas and an MCMC domain arrangememnt. The transport substrates are auxins (Lefèvre and Boutry 2018).
Example: Eukaryota Viridiplantae ABCB4 of Arabidopsis thaliana (Mouse-ear cress)
Substrates: auxin

3.A.1.201.33  ABCB14 of 1247 aas and an MCMC domain arrangement. Transports malate and auxins (Lefèvre and Boutry 2018).
Example: ABCB14 of Arabidopsis thaliana (Mouse-ear cress) [Eukaryota, Viridiplantae]
Substrates: malate(2-), auxin
Protein: ABCB14 (Q9C7F2) - ABC transporter B family member 14 - Arabidopsis thaliana (Mouse-ear cress) - 12 TMS - Membrane / Multi-pass membrane protein

3.A.1.201.34  ABCB15 of 1240 aas with a domain order of MCMC.
Example: ABCB15 of Arabidopsis thaliana (Mouse-ear cress) [Eukaryota, Viridiplantae]
Substrates: auxin
Protein: ABCB15 (Q9LHD1) - ABC transporter B family member 15 - Arabidopsis thaliana (Mouse-ear cress) - 12 TMS - Membrane / Multi-pass membrane protein

3.A.1.201.35  P-glycoprotein, Pgp, ABCB1, of 1241 aas and 12 TMSs with a domain order MCMC. Exports geraniol and other monoterpenes. Demissie et al. 2018 reported two structures of this homodimeric P-glycoprotein: an outward-facing conformational state with bound nucleotide and an inward-facing apo state, at resolutions of 1.9 Å and 3.0 Å, respectively. Features that could be clearly visualized include ATP binding with octahedral coordination of Mg2+; an inner chamber that significantly changes in volume with the aid of tight connections among transmembrane helices (TMSs) 1, 3, and 6; a glutamate-arginine interaction that stabilizes the outward-facing conformation; and extensive interactions between TMS1 and TMS3, a property that distinguishes multidrug transporters from floppases. These structural elements were proposed to participate in the mechanism of the transporter (Demissie et al. 2018).
Example: ABCB1 of Lavandula angustifolia [Eukaryota, Viridiplantae]
Substrates: auxin
Protein: AIX02990 - AIX02990.1 ATP binding cassette transporter subfamily B1 - Lavandula angustifolia subsp. angustifolia - 12 TMS

3.A.1.201.36  ABCB21 of 1296 aas and a domain order of MCMC. Transports auxins (Lefèvre and Boutry 2018).
Example: ABCB21 of Arabidopsis thaliana (Mouse-ear cress) [Eukaryota, Viridiplantae]
Substrates: auxin
Protein: ABCB21 (Q9M1Q9) - ABC transporter B family member 21 - Arabidopsis thaliana (Mouse-ear cress) - 12 TMS - Membrane / Multi-pass membrane protein